# Anhydrorhodovibrin
KEGG compound C15877

Properties
* Formula: C41H58O
* Exact mass: 566.4488
* Mol weight: 566.90

Reactions
* 3,4-Dehydrorhodopin + S-Adenosyl-L-methionine <=> Anhydrorhodovibrin + S-Adenosyl-L-homocysteine (R07521, EC 2.1.1.210)
* Anhydrorhodovibrin + H2O <=> Rhodovibrin (R07522, EC 4.2.1.131)

Pathways
* Carotenoid biosynthesis (map00906)
* Metabolic pathways (map01100)
* Biosynthesis of secondary metabolites (map01110)

Modules
* Spirilloxanthin biosynthesis, bacteria, lycopene => spirilloxanthin (M01039)

Classification
* Lipids > PR  Prenol lipids > PR01 Isoprenoids > PR0107 C40 isoprenoids (tetraterpenes)

Cross-references
* PubChem: 47205197
* ChEBI: 80148
* LIPIDMAPS: LMPR01070135
* KNApSAcK: C00022852
* J-GLOBAL: J15.730I
